Organism: Bacteroides thetaiotaomicron (strain ATCC 29148 / DSM 2079 / JCM 5827 / CCUG 10774 / NCTC 10582 / VPI-5482 / E50)

Sub-pathway: pyridoxal 5'-phosphate from pyridoxamine 5'-phosphate
Step 1 of 1: Pyridoxine/pyridoxamine 5'-phosphate oxidase, gene pdxH (BT_1577), UniProt Q8A7E7, EC 1.4.3.5
  pyridoxamine 5'-phosphate + O2 + H2O = pyridoxal 5'-phosphate + H2O2 + NH4(+) [RHEA:15817]
  pyridoxine 5'-phosphate + O2 = pyridoxal 5'-phosphate + H2O2 [RHEA:15149]
  Cofactors: FMN
  Evidence for the pathway: by sequence model

Sub-pathway: pyridoxal 5'-phosphate from pyridoxine 5'-phosphate
Step 1 of 1: Pyridoxine/pyridoxamine 5'-phosphate oxidase, gene pdxH (BT_1577), UniProt Q8A7E7, EC 1.4.3.5
  pyridoxamine 5'-phosphate + O2 + H2O = pyridoxal 5'-phosphate + H2O2 + NH4(+) [RHEA:15817]
  pyridoxine 5'-phosphate + O2 = pyridoxal 5'-phosphate + H2O2 [RHEA:15149]
  Cofactors: FMN
  Evidence for the pathway: by sequence model

Pathway: pyridoxal 5'-phosphate salvage (cofactor metabolism) in Bacteroides thetaiotaomicron (strain ATCC 29148 / DSM 2079 / JCM 5827 / CCUG 10774 / NCTC 10582 / VPI-5482 / E50).
